Reaction: GDP-valienol (MNXM1100831) + validamine 7-phosphate (MNXM162593) = GDP (MNXM1103285) + validoxylamine A 7'-phosphate (MNXM162438) + H(+) (MNXM1)
Mass and charge balanced.
Compounds:
- GDP-valienol (MNXM1100831; chebi:91253), C17H23N5O15P2, charge -2, SMILES NC1=NC2=C(N=CN2[C@@H]2O[C@H](COP(=O)([O-])OP(=O)([O-])O[C@H]3C=C(CO)[C@@H](O)[C@H](O)[C@H]3O)[C@@H](O)[C@H]2O)C(=O)N1
- validamine 7-phosphate (MNXM162593; chebi:111503), C7H15NO7P, charge -1, SMILES [NH3+][C@H]1C[C@H](COP(=O)([O-])[O-])[C@@H](O)[C@H](O)[C@H]1O
- GDP (MNXM1103285; chebi:58189), C10H12N5O11P2, charge -3, SMILES NC1=NC2=C(N=CN2[C@@H]2O[C@H](COP(=O)([O-])OP(=O)([O-])[O-])[C@@H](O)[C@H]2O)C(=O)N1
- validoxylamine A 7'-phosphate (MNXM162438; chebi:111504), C14H25NO11P, charge -1, SMILES O=P([O-])([O-])OC[C@H]1C[C@H]([NH2+][C@H]2C=C(CO)[C@@H](O)[C@H](O)[C@H]2O)[C@H](O)[C@@H](O)[C@@H]1O
- H(+) (MNXM1; mnx:PROTON), H, charge 1, SMILES [H+]

The same reaction in each source database:
- KEGG: GDP-valienol + Validamine 7-phosphate <=> Validoxylamine A 7'-phosphate + GDP
- MetaCyc: GDP-valienol + validamine 7-phosphate => validoxylamine A 7'-phosphate + GDP + H+
- Rhea: validamine 7-phosphate + GDP-valienol = validoxylamine A 7'-phosphate + GDP + H(+)
- ModelSEED: validamine 7-phosphate + GDP-valienol = GDP + validoxylamine A 7'-phosphate

Names: GDP-valienol:validamine 7-phosphate valienyltransferase; validamine 7-phosphate valienyltransferase
EC numbers: 2.5.1.135 (validamine 7-phosphate valienyltransferase)
Source identifiers: KEGG R11497, MetaCyc RXN-17379, Rhea 32119, ModelSEED rxn46543
MetaNetX MNXR114791
